An enzyme

Reaction
- (8R,9Z,12Z)-8-hydroperoxyoctadeca-9,12-dienoate = (5S,8R,9Z,12Z)-5,8-dihydroxyoctadeca-9,12-dienoate

Reactions in KEGG
- 8(R)-HPODE <=> 5S,8R-DiHODE (R09905)

Substrates
- (8R,9Z,12Z)-8-hydroperoxyoctadeca-9,12-dienoate

Products
- (5S,8R,9Z,12Z)-5,8-dihydroxyoctadeca-9,12-dienoate

Pathways
- Linoleic acid metabolism (map00591)

The enzyme described above: 9,12-octadecadienoate 8-hydroperoxide 8R-isomerase
EC 5.4.4.5
Class: Isomerases > Intramolecular transferases > Transferring hydroxy groups
Systematic name: (8R,9Z,12Z)-8-hydroperoxyoctadeca-9,12-dienoate hydroxymutase [(5S,8R,9Z,12Z)-5,8-dihydroxyoctadeca-9,12-dienoate-forming]
Also called: 5,8-LDS (bifunctional enzyme); 5,8-linoleate diol synthase (bifunctional enzyme); 8-hydroperoxide isomerase; (8R,9Z,12Z)-8-hydroperoxy-9,12-octadecadienoate mutase ((5S,8R,9Z,12Z)-5,8-dihydroxy-9,12-octadecadienoate-forming); PpoA

Comment
- The enzyme contains heme [3]. The bifunctional enzyme from Aspergillus nidulans uses different heme domains to catalyse two separate reactions. Linoleic acid is oxidized within the N-terminal heme peroxidase domain to (8R,9Z,12Z)-8-hydroperoxyoctadeca-9,12-dienoate (cf. EC 1.13.11.60, linoleate 8R-lipoxygenase), which is subsequently isomerized to (5S,8R,9Z,12Z)-5,8-dihydroxyoctadeca-9,12-dienoate within the C-terminal P-450 heme thiolate domain [3].

Orthologs
- linoleate 8R-lipoxygenase / 9,12-octadecadienoate 8-hydroperoxide 8R-isomerase (PPOA, K17863)

History
- EC 5.4.4.5 created 2011

References
- Hoffmann I et al. Expression of 5,8-LDS of Aspergillus fumigatus and its dioxygenase domain. A comparison with 7,8-LDS, 10-dioxygenase, and cyclooxygenase. Arch Biochem Biophys 506:216-22 (2011) PMID:21130068
- Jerneren F et al. Reaction mechanism of 5,8-linoleate diol synthase, 10R-dioxygenase, and 8,11-hydroperoxide isomerase of Aspergillus clavatus. Biochim Biophys Acta 1801:503-7 (2010) PMID:20045744
- Brodhun F et al. Identification of PpoA from Aspergillus nidulans as a fusion protein of a fatty acid heme dioxygenase/peroxidase and a cytochrome P450. J Biol Chem 284:11792-805 (2009) PMID:19286665
